Reaction: A [protein]-L-histidine (MNXM1093975) + alpha-maltose 6'-phosphate (MNXM1104316) = Protein N(pi)-phospho-L-histidine (MNXM1094022) + D-maltose (MNXM1106000)
Not balanced or not checked.
Compounds:
- A [protein]-L-histidine (MNXM1093975; biggM:phis__L)
- alpha-maltose 6'-phosphate (MNXM1104316; chebi:57478), C12H21O14P, charge -2, SMILES O=P([O-])([O-])OC[C@H]1O[C@H](O[C@H]2[C@H](O)[C@@H](O)[C@@H](O)O[C@@H]2CO)[C@H](O)[C@@H](O)[C@@H]1O
- Protein N(pi)-phospho-L-histidine (MNXM1094022; biggM:pplhis)
- D-maltose (MNXM1106000; chebi:17306), C12H22O11, charge 0, SMILES OC[C@H]1O[C@H](O[C@H]2[C@H](O)[C@@H](O)C(O)O[C@@H]2CO)[C@H](O)[C@@H](O)[C@@H]1O

The same reaction in each source database:
- BiGG: Maltose 6'-phosphate + A [protein]-L-histidine = H+ + Maltose C12H22O11 + Protein N(pi)-phospho-L-histidine

Names: Protein-Npai-phosphohistidine sugar Npai-phosphotransferase

Source identifiers: BiGG PNPA3
MetaNetX MNXR162279
